VPA inhibits LPS signaling in macrophages
Exploring the Drug Repurposing Versatility of Valproic Acid as a Multifunctional Regulator of Innate and Adaptive Immune Cells. Rodolfo Soria-Castro, et al. J Immunol Res. 2019;2019:9678098. PMC6437734, F1

VPA inhibits LPS signaling in macrophages. VPA inhibits the production of proinflammatory cytokines (IL-6, IL-12, and TNF-α) after stimulation with LPS by affecting the phosphorylation of NF-κB, PI3K, Akt, and MDM2. Therefore, there is an increase in the levels of the NF-κB inhibitor p53 and in the levels of the negative regulator of Akt, PTEN. Green arrows indicate the processes, molecules, or mediators in the signaling pathway that are augmented and/or promoted by VPA. Red arrows indicate processes, molecules, or mediators in the signaling pathway that are inhibited by VPA.

Candidate Homo sapiens genes, from OCR of the figure and alias matching: CD14, MYD88, IRAK4, PTEN, TRAF6, TAB2, TAB3, MKKS, MDM2
